SynGO synapse annotation of Nptn
Organism: Rattus norvegicus
Type: Gene Ontology causal activity model
Rationale: Fig.1 Copurification with GABAA receptor subunit beta2, a known postsynaptic component of gabaergic synapses, from DOC-extracted synaptic forebrain membranes. Fig. 4,5 and 6: Co-localization of neuroplastin and GABAA receptors in dissociated hippocampal neurons in culture using Neuroplastin, GABAA receptor, gephyrin, and VIAAT antibodies (confocal microscopy). Fig. 8: Co-localization of neuroplastin and GABAA receptors with VIAAT in hippocampal DG region (confocal microscopy). Support for postsynaptic localization Fig.3 Direct interaction of NP-65 with GABA-A alpha1 subunit in cis (!) expressed in HEK cells. This means that NP-65 is localized in the same membrane as GABAR subunit --> postsynaptic membrane. 5/12/2016 Pim - Literal Fig 4: " To investigate whether these clusters are found at the synapse, we repeated these experiments (this time in the presence of detergents) by triple staining, including antibodies directed against the VIAAT that supposedly label all GABAergic synapses. As shown in Fig. 4, D1-D4, we find regions with distinct clusters of np, GABA receptor, and VIAAT, indicating that these clusters are most likely synaptically localized." - Literal Fig. 5: " Triple staining indicated the presence of distinct clusters containing np and gephyrin at inhibitory synapses (Fig. 5, A1-A4)." - Literal Fig 6: "The modeled individual synapses (Fig. 6E) revealed a similar topology of the three proteins np, VIAAT, and gephyrin as seen with antibodies that labeled np, VIAAT, and GABAA receptors (Fig. 4E), again suggesting that the three proteins np55/65, gephyrin, and VIAAT were most likely localized at the same synapse." Literal Fig 8: "Fig. 8 shows a distinct area of the dentate gyrus where there was clear co-localization of np65, GABAA receptor β2/3 subunits, and VIAAT (arrows in Fig. 8C4), supporting our co-localization data from hippocampal neurons in culture.". Experimental description: M&M: "To identify members of synaptic np-containing protein complexes, synaptosomes were prepared from **rat forebrain** as described elsewhere..."

Annotated activities:
1. activity of Nptn [cell-based assay, confocal microscopy, direct assay, immunodetection assay: PMID 22389504]
   occurs in: synaptic membrane (part of forebrain) [PMID 22389504]

2. activity of Nptn [cell-based assay, confocal microscopy, direct assay, immunodetection assay: PMID 22389504]
   occurs in: synaptic membrane (part of GABA-ergic synapse (part of hippocampal formation)) [PMID 22389504]

Gene products: Nptn